CKI1, bifunctional choline kinase/ethanolamine kinase CKI1 (Saccharomyces cerevisiae S288c)

Lipid-related gene in the LIPID MAPS Proteome Database (LMP007350). Gene ID 850824. UniProt P20485.

Synonyms: -
Alternate names: bifunctional choline kinase/ethanolamine kinase CKI1
EC Number: 2.7.1.32
Catalytic Activity: ATP + choline = ADP + phosphocholine.
Function: Responsible for phosphatidylcholine synthesis via the CDP-choline pathway. Also exhibits ethanolamine kinase activity but at 14% efficiency compared with choline.
Pathway: Phospholipid metabolism; phosphatidylcholine biosynthesis; phosphocholine from choline: step 1/1.
Similarity: Belongs to the choline/ethanolamine kinase family. {ECO:0000305}.
Subcellular Location: Cytoplasm.
Subunit: Monomer. Interacts with NAP1. {ECO:0000269 PubMed:18086883}.
KEGG pathways: Glycerophospholipid metabolism
Reactome pathways: Synthesis of PC; Synthesis of PE
GO function: ATP binding (IEA); choline kinase activity (IDA); ethanolamine kinase activity (IMP)
GO process: CDP-choline pathway (IDA); phosphatidylcholine biosynthetic process (IMP); phosphatidylethanolamine biosynthetic process (IMP)
GO component: cytoplasm (IEA)
Domains: Choline kinase, N-terminal; Choline/Ethanolamine kinase; Protein kinase-like domain